Liothyronine Drug Metabolism Action Pathway (PW144407)

Organism: Homo sapiens
Category: Drug Action

Compounds and other labels in the diagram
Liothyronine